T cell activation in the lymph node
Cancer immunotherapy: the beginning of the end of cancer?. Sofia Farkona, et al. BMC Med. 2016;14:73. PMC4858828, F3

T cell activation in the lymph node. a Both immunological signal 1 (T cell receptor (TCR) recognition of antigens) and immunological signal 2 (stimulation of CD28 by B7 costimulatory molecules) are required for T cell activation in the lymph node. The interaction between the cytotoxic T lymphocyte-associated protein 4 (CTLA-4) receptor and B7 expressed on T cells and antigen presenting cells, respectively, prevents T cells from becoming fully activated by blocking immunologic signal 2. b Antibodies that block the CTLA-4 pathway (e.g. ipilimumab) permit T cell activation by derepressing signaling by CD28. MCH, Major histocompatibility complex. (Adapted from [])

Candidate Homo sapiens genes, from OCR of the figure and alias matching: TRG, TRB, TRA, CTLA4, TRD
